# PAK3
Organism: Homo sapiens
Modification: phosphorylation
Protein name: Serine/threonine-protein kinase PAK 3

Substrates and sites (the sources may list a subunit or partner of the modifying enzyme):
CALD1: Ser714 [SIGNOR; PMID 20858431]; Ser744 [SIGNOR; PMID 20858431]
CTTN: Ser113 [KEA, REACH, Reactome, Sparser; PMID 16854367, 26490115, 29152154]; Ser150 [KEA; PMID 16854367]; Ser282 [KEA; PMID 16854367]
MYO6: Thr405 [HPRD, KEA, PhosphoSite, SIGNOR; PMID 11517222, 20068231]
PAK3: Ser139 [HPRD, KEA, phosphoELM; PMID 11278486, 16204230]; Ser154 [HPRD, KEA, SIGNOR; PMID 11278486, 16204230]; Ser175 [HPRD, PhosphoSite, phosphoELM]; Thr421 [HPRD, KEA, phosphoELM; PMID 11278486, 16204230]; Thr436 [HPRD; PMID 11278486, 16204230]; Thr457 [HPRD, PhosphoSite, phosphoELM]
RAF1: Ser338 [HPRD, KEA, PhosphoSite, REACH, RLIMS-P, Reactome, SIGNOR, Sparser, phosphoELM; PMID 10205168, 11733498, 9234708, 9823899, 10801448, 11376654, 12551923, 12719581, 15664191, 11897507, 14575865, 19465939, 22592532, 28225038]
SORT1: Ser793 [SIGNOR; PMID 31767632]
SYN1: Ser605 [HPRD, KEA, PhosphoSite, SIGNOR, phosphoELM; PMID 12237306, 15822905, 3118371]
TNNI3: Ser150 [KEA, RLIMS-P, SIGNOR, dbPTM, phosphoELM; PMID 12242269, 15769444, 20540949]